cat-6 (WB:WBGene00000300)
Organism: Caenorhabditis elegans
Type: Gene Ontology causal activity model

Annotated activities:
- cat-6 acts causally upstream of or within non-motile cilium assembly (occurs in CEP) [mutant phenotype: PMID 2428682]